MNXR131410: protein-ribulosamine 3-kinase

Reaction: Erythruloselysine (MNXM167701) + ATP (MNXM3) = Erythruloselysine 3-phosphate (MNXM167702) + ADP (MNXM40333)
Not balanced or not checked.
Compounds:
- Erythruloselysine (MNXM167701; sabiorkM:27834)
- ATP (MNXM3; chebi:30616), C10H12N5O13P3, charge -4, SMILES NC1=NC=NC2=C1N=CN2[C@@H]1O[C@H](COP(=O)([O-])OP(=O)([O-])OP(=O)([O-])[O-])[C@@H](O)[C@H]1O
- Erythruloselysine 3-phosphate (MNXM167702; sabiorkM:27833)
- ADP (MNXM40333; chebi:456216), C10H12N5O10P2, charge -3, SMILES NC1=NC=NC2=C1N=CN2[C@@H]1O[C@H](COP(=O)([O-])OP(=O)([O-])[O-])[C@@H](O)[C@H]1O
EC numbers: 2.7.1.172 (protein-ribulosamine 3-kinase)

The same reaction in each source database:
- SABIO-RK 12615: ATP + Erythruloselysine = ADP + Erythruloselysine 3-phosphate
